Pathway: lipoprotein biosynthesis (diacylglyceryl transfer)
Organism: Vibrio cholerae serotype O1 (strain ATCC 39315 / El Tor Inaba N16961)

Class: Protein modification

Member: Phosphatidylglycerol--prolipoprotein diacylglyceryl transferase, gene lgt (VC_0674), UniProt O87077, EC 2.5.1.145
  L-cysteinyl-[prolipoprotein] + a 1,2-diacyl-sn-glycero-3-phospho-(1'-sn-glycerol) = an S-1,2-diacyl-sn-glyceryl-L-cysteinyl-[prolipoprotein] + sn-glycerol 1-phosphate + H(+) [RHEA:56712]
  Location: Cell inner membrane; Multi-pass membrane protein
  Function: Catalyzes the transfer of the diacylglyceryl group from phosphatidylglycerol to the sulfhydryl group of the N-terminal cysteine of a prolipoprotein, the first step in the formation of mature lipoproteins.
  Evidence for the pathway: by sequence model
